Category: Cancers of the colon
Organism: Homo sapiens
Source: UniProt tissue, tissue

Members (3):
BRDT, IGF1R, OLA1